MNXR175752: RXN-10076.c

Reaction: FADH2 + 2,6-dichlorohydroquinone + O2 = FAD + 6-Chlorobenzene-1,2,4-triol + chloride + H2O
Not balanced or not checked.
Compounds:
- FADH2 (MNXM1105762; chebi:58307), C27H33N9O15P2, charge -2, SMILES CC1=CC2=C(C=C1C)N(C[C@H](O)[C@H](O)[C@H](O)COP(=O)([O-])OP(=O)([O-])OC[C@H]1O[C@@H](N3C=NC4=C3N=CN=C4N)[C@H](O)[C@@H]1O)C1=C(N2)C(=O)NC(=O)N1
- 2,6-dichlorohydroquinone (MNXM2466; chebi:141024), C6H3Cl2O2, charge -1, SMILES [O-]C1=C(Cl)C=C(O)C=C1Cl
- O2 (MNXM735438; chebi:15379), O2, charge 0, SMILES O=O
- FAD (MNXM1364149; chebi:57692), C27H33N9O15P2, charge 0, SMILES CC1=CC2=C(C=C1C)N(C[C@H](O)[C@H](O)[C@H](O)COP(=O)(O)OP(=O)(O)OC[C@H]1O[C@@H](N3C=NC4=C3N=CN=C4N)[C@H](O)[C@@H]1O)C1=NC(=O)NC(=O)C1=N2
- 6-Chlorobenzene-1,2,4-triol (MNXM5023; chebi:2177), C6H5ClO3, charge 0, SMILES OC1=CC(O)=C(O)C(Cl)=C1
- chloride (MNXM735978; chebi:17996), Cl, charge -1, SMILES [Cl-]
- H2O (WATER; mnx:WATER), H2O, charge 0, SMILES [H]O[H]

The same reaction in each source database:
- ModelSEED rxn20841 (RXN-10076.c): O2 + 2 H+ + FADH2 + 2,6-Dichlorohydroquinone = H2O + FAD + Cl- + 6-Chlorohydroxyquinol
